MNXR106860: 2-oxobutanoate:ferredoxin 2-oxidoreductase (CoA-propanoylating)

Reaction: propanoyl-CoA + CO2 + 2 a reduced ferredoxin [iron-sulfur] cluster + H(+) = 2-oxobutanoate + 2 an oxidized ferredoxin [iron-sulfur] cluster + CoA
Mass and charge balanced.
EC numbers: 1.2.7.1 (pyruvate synthase); 1.2.7.2 (Deleted entry); 1.2.7.7 (3-methyl-2-oxobutanoate dehydrogenase (ferredoxin))

The same reaction in each source database:
- KEGG R01199 (2-oxobutanoate:ferredoxin 2-oxidoreductase (CoA-propanoylating)): 2 Oxidized ferredoxin + 2-Oxobutanoate + CoA <=> 2 Reduced ferredoxin + Propanoyl-CoA + CO2 + 2 H+
- MetaCyc 2-OXOBUTYRATE-SYNTHASE-RXN: 2-oxobutanoate + 2 an oxidized ferredoxin [iron-sulfur] cluster + coenzyme A <=> propanoyl-CoA + 2 a reduced ferredoxin [iron-sulfur] cluster + CO2 + H+
- ModelSEED rxn14178 (2-oxobutanoate:ferredoxin 2-oxidoreductase (CoA-propanoylating); R01199): CoA + 2-Oxobutyrate + 2 Oxidizedferredoxin = CO2 + H+ + Propionyl-CoA + 2 Reducedferredoxin
